cytochrome P450 family 2 subfamily K
KEGG ortholog K17854
Symbol: CYP2K
EC: 1.14.-.-

Functional classification:
  KEGG Orthology (KO) > Brite Hierarchies > Protein families: metabolism > Cytochrome P450
  Cytochrome P450 > Cytochrome P450, animal type > CYP2 family

Genes in model organisms:
  Rattus norvegicus (rat): Cyp2ac1
  Danio rerio (zebrafish): cyp2k22, cyp2k6, cyp2k18, cyp2k16, cyp2k8, cyp2k19, cyp2k20, cyp2k21, cyp2k17

References:
  Wang-Buhler JL et al. CYP2K6 from zebrafish (Danio rerio): cloning, mapping, developmental/tissue expression, and aflatoxin B1 activation by baculovirus expressed enzyme. Comp Biochem Physiol C Toxicol Pharmacol 140:207-19 (2005) PMID:15907766 [CYP2K6]
  Buhler DR et al. Cloning and sequencing of the major rainbow trout constitutive cytochrome P450 (CYP2K1): identification of a new cytochrome P450 gene subfamily and its expression in mature rainbow trout liver and trunk kidney. Arch Biochem Biophys 312:45-51 (1994) PMID:8031145 [CYP2K1]
  Goldstone JV et al. Identification and developmental expression of the full complement of Cytochrome P450 genes in Zebrafish. BMC Genomics 11:643 (2010) doi:10.1186/1471-2164-11-643
